Triampyzine sulfate (USAN)
KEGG drug D06217

Properties
* Formula: C9H15N3. H2SO4
* Exact mass: 263.0940
* Mol weight: 263.32

Efficacy
* Muscarinic acetylcholine receptor antagonist

Pathways of the targets
* Neuroactive ligand-receptor interaction (hsa04080)
* Cholinergic synapse (hsa04725)

Classification
* Target-based classification of drugs > G Protein-coupled receptors > Rhodopsin family > Acetylcholine (muscarinic) > CHRM

Comment
* Pyrazine derivative

Cross-references
* CAS: 7082-30-6
* PubChem: 47207875
* LigandBox: D06217
* NIKKAJI: J244.739H
